NAD(+) biosynthesis in Bacillus cytotoxicus (strain DSM 22905 / CIP 110041 / 391-98 / NVH 391-98)

Class: Cofactor biosynthesis

Sub-pathway: deamido-NAD(+) from nicotinate D-ribonucleotide
Step 1 of 1: Probable nicotinate-nucleotide adenylyltransferase, gene nadD (Bcer98_3058), UniProt A7GT26, EC 2.7.7.18
  nicotinate beta-D-ribonucleotide + ATP + H(+) = deamido-NAD(+) + diphosphate [RHEA:22860]
  Evidence for the pathway: by sequence model

Sub-pathway: NAD(+) from deamido-NAD(+) (ammonia route)
Step 1 of 1: NH(3)-dependent NAD(+) synthetase, gene nadE (Bcer98_1510), UniProt A7GNW5, EC 6.3.1.5
  deamido-NAD(+) + NH4(+) + ATP = AMP + diphosphate + NAD(+) + H(+) [RHEA:21188]
  Function: Catalyzes the ATP-dependent amidation of deamido-NAD to form NAD. Uses ammonia as a nitrogen source.
  Evidence for the pathway: by sequence model

Sub-pathway: quinolinate from L-kynurenine
Step 2 of 3: Kynureninase, gene kynU (Bcer98_1903), UniProt A7GPY3, EC 3.7.1.3
  L-kynurenine + H2O = anthranilate + L-alanine + H(+) [RHEA:16813]
  3-hydroxy-L-kynurenine + H2O = 3-hydroxyanthranilate + L-alanine + H(+) [RHEA:25143]
  Cofactors: pyridoxal 5'-phosphate
  Evidence for the pathway: by sequence model

Sub-pathway: quinolinate from iminoaspartate
Step 1 of 1: Quinolinate synthase, gene nadA (Bcer98_3143), UniProt A7GTA8, EC 2.5.1.72
  iminosuccinate + dihydroxyacetone phosphate => quinolinate + phosphate + 2 H2O + H(+) [RHEA:25888]
  Cofactors: [4Fe-4S] cluster
  Location: Cytoplasm
  Evidence for the pathway: by sequence model
